EC 2.7.3.13: glutamine kinase (BRENDA)

Protein:
- Campylobacter jejuni, Campylobacter jejuni NCTC11168 [Taylor 2017, Taylor 2018a]
- Cj1418c (Q0P8J6); Campylobacter jejuni, Campylobacter jejuni ATCC 700819 [Taylor 2018b]

Natural substrates and products:
- ATP + L-glutamine + H2O -> AMP + phosphate + N5-phospho-L-glutamine; Campylobacter jejuni, Campylobacter jejuni NCTC11168 [Taylor 2017]
- ATP + L-glutamine + H2O <=> AMP + phosphate + N5-phospho-L-glutamine; Campylobacter jejuni, Campylobacter jejuni ATCC 700819 [Taylor 2018a, Taylor 2018b]

Substrates and products:
- no activity with L-glutamate and L-asparagine; Campylobacter jejuni, Campylobacter jejuni ATCC 700819 [Taylor 2018b]
- no activity with ammonia, L-glutamate, or L-asparagine; Campylobacter jejuni, Campylobacter jejuni NCTC11168 [Taylor 2017]
- ATP + beta-L-aspartyl hydroxamate + H2O -> AMP + phosphate + N5-phospho-beta-L-aspartyl hydroxamate; Campylobacter jejuni, Campylobacter jejuni ATCC 700819 [Taylor 2018b]
- ATP + D-glutamine + H2O -> AMP + phosphate + N5-phospho-D-glutamine; Campylobacter jejuni, Campylobacter jejuni ATCC 700819 [Taylor 2018b]
- ATP + gamma-L-glutamyl hydrazide + H2O -> AMP + phosphate + N5-phospho-gamma-L-glutamyl hydrazide; Campylobacter jejuni [Taylor 2018b]
- ATP + gamma-L-glutamyl hydroxamate + H2O -> AMP + phosphate + N5-phospho-gamma-L-glutamyl hydroxamate (second best substrate); Campylobacter jejuni [Taylor 2018b]
- ATP + L-glutamine + H2O <=> AMP + phosphate + N5-phospho-L-glutamine (best substrate); Campylobacter jejuni, Campylobacter jejuni ATCC 700819 [Taylor 2018b]

KM:
- 0.34 mM for ATP (at pH 8.0 and 30°C); Campylobacter jejuni [Taylor 2017]
- 0.64 mM for L-glutamine (at pH 8.0 and 25°C); Campylobacter jejuni [Taylor 2018b]
- 0.64 mM for L-glutamine (at pH 8.0 and 30°C); Campylobacter jejuni [Taylor 2017]
- 1.5 mM for gamma-L-glutamyl hydroxamate (at pH 8.0 and 25°C); Campylobacter jejuni [Taylor 2018b]
- 10.5 mM for D-glutamine (at pH 8.0 and 25°C); Campylobacter jejuni [Taylor 2018b]
- 17.2 mM for gamma-L-glutamyl hydrazide (at pH 8.0 and 25°C); Campylobacter jejuni [Taylor 2018b]

kcat:
- 0.41 s-1 for gamma-L-glutamyl hydrazide (at pH 8.0 and 25°C); Campylobacter jejuni [Taylor 2018b]
- 1.5 s-1 for D-glutamine (at pH 8.0 and 25°C); Campylobacter jejuni [Taylor 2018b]
- 2.1 s-1 for gamma-L-glutamyl hydroxamate (at pH 8.0 and 25°C); Campylobacter jejuni [Taylor 2018b]
- 2.5 s-1 for ATP (at pH 8.0 and 30°C); Campylobacter jejuni [Taylor 2017]
- 2.5 s-1 for L-glutamine (at pH 8.0 and 25°C); Campylobacter jejuni [Taylor 2018b]

kcat/KM:
- 0.0012 mM-1 s-1 for beta-L-aspartyl hydroxamate (at pH 8.0 and 25°C); Campylobacter jejuni [Taylor 2018b]
- 0.024 mM-1 s-1 for gamma-L-glutamyl hydrazide (at pH 8.0 and 25°C); Campylobacter jejuni [Taylor 2018b]
- 0.14 mM-1 s-1 for D-glutamine (at pH 8.0 and 25°C); Campylobacter jejuni [Taylor 2018b]
- 1.4 mM-1 s-1 for gamma-L-glutamyl hydroxamate (at pH 8.0 and 25°C); Campylobacter jejuni [Taylor 2018b]
- 3.9 mM-1 s-1 for L-glutamine (at pH 8.0 and 25°C); Campylobacter jejuni [Taylor 2018b]
- 3.9 mM-1 s-1 for L-glutamine (at pH 8.0 and 30°C); Campylobacter jejuni [Taylor 2017]
- 7.4 mM-1 s-1 for ATP (at pH 8.0 and 30°C); Campylobacter jejuni [Taylor 2017]

Function:
- metabolism (the enzyme is required for the biosynthesis of the phosphoramidate group of O-methyl phosphoramidate); Campylobacter jejuni [Taylor 2018a]

Variants:
- H737N (inactive); Campylobacter jejuni [Taylor 2018b]

Cloning:
- expressed in Escherichia coli Rosetta (DE3) cells; Campylobacter jejuni [Taylor 2017, Taylor 2018b]

Purification:
- HisTrap column chromatography and Sephadex gel filtration; Campylobacter jejuni [Taylor 2018b]
- Ni affinity column chromatography; Campylobacter jejuni [Taylor 2017]

Names used:
- Cj1418; Campylobacter jejuni [Taylor 2017, Taylor 2018a, Taylor 2018b]
- L-glutamine kinase; Campylobacter jejuni [Taylor 2017, Taylor 2018b]

References:
[Taylor 2017] Taylor, Z.W.; Brown, H.A.; Narindoshvili, T.; Wenzel, C.Q.; Szymanski, C.M.; Holden, H.M.; Raushel, F.M. Discovery of a glutamine kinase required for the biosynthesis of the O-methyl phosphoramidate modifications found in the capsular polysaccharides of Campylobacter jejuni (2017), J. Am. Chem. Soc., 139, 9463-9466 .
[Taylor 2018a] Taylor, Z.W.; Raushel, F.M. Cytidine diphosphoramidate kinase an enzyme required for the biosynthesis of the O-methyl phosphoramidate modification in the capsular polysaccharides of Campylobacter jejuni (2018), Biochemistry, 57, 2238-2244 .
[Taylor 2018b] Taylor, Z.W.; Chamberlain, A.R.; Raushel, F.M. Substrate specificity and chemical mechanism for the reaction catalyzed by glutamine kinase (2018), Biochemistry, 57, 5447-5455 .